Pathway: AMP biosynthesis via de novo pathway
Organism: Chlorobaculum tepidum (strain ATCC 49652 / DSM 12025 / NBRC 103806 / TLS) (Chlorobium tepidum)

Class: Purine metabolism

Sub-pathway: AMP from IMP
Step 1 of 2: Adenylosuccinate synthetase, gene purA (CT2154), UniProt Q8KAK6, EC 6.3.4.4
  IMP + L-aspartate + GTP = N(6)-(1,2-dicarboxyethyl)-AMP + GDP + phosphate + 2 H(+) [RHEA:15753]
  Cofactors: Mg(2+)
  Location: Cytoplasm
  Function: Plays an important role in the de novo pathway of purine nucleotide biosynthesis. Catalyzes the first committed step in the biosynthesis of AMP from IMP.
  Evidence for the pathway: by sequence model
